MNXR186252: aflatoxin B synthase

Reaction: CO2 + 2 Flavin + methanol + aflatoxin B1 + H2O = 8-O-methylsterigmatocystin + 2 Reduced flavin + 2 O2
Not balanced or not checked.
EC numbers: 1.14.14.117 (aflatoxin B synthase)

The same reaction in each source database:
- ModelSEED rxn45353: 2 O2 + O-Methylsterigmatocystin + 2 Reduced flavin = H2O + CO2 + 2 H+ + Methanol + Aflatoxin B1 + 2 Flavin
